Equation: dihydrocarvone + NADPH + O2 + H(+) = 4-isopropenyl-7-methyloxepan-2-one + NADP(+) + H2O
Participants:
- dihydrocarvone: CHEBI:23733; formula C10H16O, charge 0; SMILES C=C(C)C1CCC(C)C(=O)C1
- NADPH [NADPH(4−)]: CHEBI:57783; formula C21H26N7O17P3, charge -4; SMILES NC(=O)C1=CN([C@@H]2O[C@H](COP(=O)([O-])OP(=O)([O-])OC[C@H]3O[C@@H](n4cnc5c(N)ncnc54)[C@H](OP(=O)([O-])[O-])[C@@H]3O)[C@@H](O)[C@H]2O)C=CC1
- O2 [dioxygen]: CHEBI:15379; formula O2, charge 0; SMILES O=O
- H(+) [hydron]: CHEBI:15378; formula H, charge 1; SMILES [H+]
- 4-isopropenyl-7-methyloxepan-2-one: CHEBI:50238; formula C10H16O2, charge 0; SMILES C=C(C)C1CCC(C)OC(=O)C1
- NADP(+) [NADP(3−)]: CHEBI:58349; formula C21H25N7O17P3, charge -3; SMILES NC(=O)c1ccc[n+]([C@@H]2O[C@H](COP(=O)([O-])OP(=O)([O-])OC[C@H]3O[C@@H](n4cnc5c(N)ncnc54)[C@H](OP(=O)([O-])[O-])[C@@H]3O)[C@@H](O)[C@H]2O)c1
- H2O [water]: CHEBI:15377; formula H2O, charge 0; SMILES O
Reaction SMILES (left to right): C=C(C)C1CCC(C)C(=O)C1.NC(=O)C1=CN([C@@H]2O[C@H](COP(=O)([O-])OP(=O)([O-])OC[C@H]3O[C@@H](N4C=NC5=C4N=CN=C5N)[C@H](OP(=O)([O-])[O-])[C@@H]3O)[C@@H](O)[C@H]2O)C=CC1.O=O.[H+]>>C=C(C)C1CCC(C)OC(=O)C1.NC(=O)C1=CC=C[N+]([C@@H]2O[C@H](COP(=O)([O-])OP(=O)([O-])OC[C@H]3O[C@@H](N4C=NC5=C4N=CN=C5N)[C@H](OP(=O)([O-])[O-])[C@@H]3O)[C@@H](O)[C@H]2O)=C1.[H]O[H]
Status: approved, chemically balanced.
General form of 1 reaction(s):
- (1R,4R)-dihydrocarvone + NADPH + O2 + H(+) = (4R,7R)-4-isopropenyl-7-methyloxepan-2-one + NADP(+) + H2O (RHEA:52824)

Literature: PMID:10832640, PMID:10769172, PMID:10224006

Enzyme classification: EC 1.14.13.105, monocyclic monoterpene ketone monooxygenase
Cross-references: MetaCyc RXN-9390
Rhea entry RHEA:32435.
